Regulated entity: IL24
Type: protein
Organism: Homo sapiens
Identifier: Q13007
Protein name: Interleukin-24

Curated causal relations that act on it:
- TFEB (Transcription factor EB) increases the expression of IL24 by transcriptional regulation (indirect).
  Evidence (PMID 32978159): Up-regulated proteins belonged to classes related to protein catabolism, including lysosomal and autophagic proteins (ATP6V1H, CAT, CTSB, CTSC, CTSL, CTSZ, LANCL2, GNS, and PLIN2), endosome/multivesicular body proteins (AP1G1, CHMP1B, CHMP2B, EEA1, RAB7A, and VPS35), Golgi proteins (COPB1 and GALNT5), and the proteasome (PSMA1-5, PSMB2-6, PSMC2-5, PSMD2, PMSD11, and PMSD14)